A pathway in Homo sapiens.

How the pathway is wired (the order is not curated; it follows the arrows of the diagram):
1. Cys leads to Gamma-Glu-Cys (catalysed by GCS; dashed line)
2. Gamma-Glu-Cys is converted to GSH (catalysed by GS)
3. GSH inhibits GCS
4. 2AB leads to Gamma-Glu-2AB (catalysed by GCS; dashed line; PMID 637852, 2895925)
5. Gamma-Glu-2AB is converted to Ophthalmate (catalysed by GS; PMID 637852, 447639)
6. Ophthalmate leads to MRP-transporter (TRANSPORT)
7. MRP-transporter leads to Ophthalmate (TRANSPORT)

Compounds: Cys (Wikidata Q186474), Gamma-Glu-Cys (Wikidata Q288236), GSH (Wikidata Q116907), 2AB (Wikidata Q27104317), Gamma-Glu-2AB (PubChem-compound 78437958), Ophthalmate (Wikidata Q7098084)

This is the pathway: Ophthalmate biosynthesis in hepatocytes
Homo sapiens pathway, WikiPathways WP4487
Classified as: glutathione metabolic pathway; hepatocyte

This pathway visualises the mechanism of ophthalmate biosynthesis in hepatocytes. GSH can inhibits GCC; however when the cell is facing oxidative stress, GSH is consumed, and therefore activating GCS. This enhances the biosynthesis of ophthalmate, which is transported out of the cell over the hepatocellular membrane via MRP transporters.

Diagram labels: Hepatocyte
Notes on components:
- GCS: aka Glutamate Cysteine Ligase (GCL) (EC 6.3.2.2), previously known as gamma-glutamylcysteine synthetase (GCS)
- GSH: aka glutathione
- 2AB: aka 2-aminobutyrate
- Gamma-Glu-2AB: aka gamma-Glutamyl-2-aminobutyrate
- Ophthalmate: aka ophthalmic acid
- GS: aka Glutathione synthetase (GSS)
References:
- Soga T et al. (2006) Differential metabolomics reveals ophthalmic acid as an oxidative stress biomarker indicating hepatic glutathione consumption. J Biol Chem. PMID 16608839
- Oppenheimer L et al. (1979) Glutathione synthetase. Purification from rat kidney and mapping of the substrate binding sites. J Biol Chem. PMID 447639
- Huang CS et al. (1988) On the active site thiol of gamma-glutamylcysteine synthetase: relationships to catalysis, inhibition, and regulation. Proc Natl Acad Sci U S A. PMID 2895925
- Orlowski M et al. (1978) Synthesis of ophthalmic acid in liver and kidney in vivo. Biochem J. PMID 637852